Ligand: [Sar,D-Phe8,des-Arg9]bradykinin
Type: peptide

Targets:
B1 receptor [Bdkrb1] (agonist, full agonist; pKi 7.1-7.4; rat; PMID 10422787)
B1 receptor [BDKRB1] (agonist, full agonist, selective; pKi 5.7; human; PMID 10422787, 8996175)